Relations of Homo sapiens ACSF3 in Comparative Toxicogenomics Database, through Pathway Commons

ACSF3 is affected by Aflatoxin B2 alpha [PMID 30157460]; Arsenic [PMID 25304211]; aflatoxin B1 [PMID 30157460]; all-trans-retinoic acid [PMID 23724009]; amiodarone [PMID 19774075]; benzo[a]pyrene [PMID 27901495, 30157460, 32234424, 32717239]; bisphenol A [PMID 31601247]; copper(II) sulfate [PMID 19549813]; doxorubicin [PMID 29803840]; ivermectin [PMID 32959892]; perfluorooctane-1-sulfonic acid [PMID 27153767]; perfluorooctanoic acid [PMID 26879310]; valproic acid [PMID 29154799].